PROX1 (Homo sapiens): relations recorded in Comparative Toxicogenomics Database
Gene-to-gene relations here were derived automatically, often by joining two papers through a shared chemical. They need not mean that one gene acts on the other.

PROX1 controls expression of SULT2A1 [PMID 22023334].
PROX1 has its expression controlled by NOG [PMID 27188386]; PPARA [PMID 19710929].
PROX1 has its state changed by ADIPOQ [PMID 19081562, 29389661, 32088792]; AKR1C3 [PMID 19010312, 20036328, 29389661, 32088792]; BMP15 [PMID 22366471, 29389661, 32088792]; BMP2 [PMID 23313114, 29389661, 32088792]; CGA [PMID 19501113, 20378682, 22451503, 29389661, 32088792]; CGB3 [PMID 8263139, 18191855, 19368227, 20130263, 22429990, 22461451 and 3 more]; CGB5 [PMID 8263139, 18191855, 19368227, 20130263, 22429990, 22461451 and 3 more]; CGB8 [PMID 8263139, 18191855, 19368227, 20130263, 22429990, 22461451 and 3 more]; COMT [PMID 15288375, 29389661, 32088792]; CYP19A1 [PMID 9435150, 16024248, 16030167, 16054388, 16569475, 21259292 and 5 more]; CYP1A1 [PMID 29389661, 31374317, 32088792]; CYP2C19 [PMID 9714305, 29389661, 32088792]; ESR1 [PMID 16061840, 29389661, 32088792]; ESRRA [PMID 20351196, 29389661, 32088792]; FGF8 [PMID 29389661, 32088792]; FGF9 [PMID 22798350, 29389661, 32088792]; FSHB [PMID 8263139, 17028438, 18535249, 19081562, 19501113, 22067323 and 13 more]; GDF9 [PMID 22366471, 29389661, 32088792]; HSD17B1 [PMID 16054388, 18855374, 29389661, 32088792]; HSD17B12 [PMID 16166196, 17280614, 17641292, 29389661, 32088792]; HSD17B2 [PMID 16054388, 29389661, 32088792]; HSD17B4 [PMID 16054388, 29389661, 32088792]; HSD17B7 [PMID 16054388, 29389661, 32088792]; IGF1 [PMID 17656051, 19081562, 21239528, 21315524, 22798350, 23152920 and 3 more]; IGF2 [PMID 24055520, 29389661, 32088792].
PROX1 has its state changed by LHB [PMID 8263139, 19394185, 23433069, 29389661, 32088792]; NAMPT [PMID 23315983, 29389661, 32088792]; PRL [PMID 2943108, 12650681, 29389661, 32088792]; SULT1E1 [PMID 29389661, 32088792]; TGFB1 [PMID 18635743, 29389661, 32088792]; TNF [PMID 16030167, 29389661, 32088792].
PROX1 is affected by 17beta-estradiol [PMID 20106945, 21632981, 29389661, 32088792]; 2,2',4,4'-Tetrabromodiphenyl ether [PMID 19095052]; 2,3,7,8-tetrachlorodibenzodioxine [PMID 19574409]; 2-methylcholine [PMID 21179406]; 4,4'-sulfonyldiphenol [PMID 29389661]; 5-aza-2'-deoxycytidine [PMID 17415710, 21095227]; Delta(9)-tetrahydrocannabinol [PMID 29691375]; Lactic Acid [PMID 30851411]; N(alpha)-methyl-L-tryptophan [PMID 22595364, 31054353]; Nicotine [PMID 23825647]; O-methyleugenol [PMID 32234424]; Resveratrol [PMID 23557933]; Silver [PMID 26014281]; aflatoxin B1 [PMID 20106945, 22100608, 34214637]; all-trans-retinoic acid [PMID 31600526]; amiodarone [PMID 19774075]; arsenite(3-) [PMID 23974009]; atrazine [PMID 22378314]; benzo[a]pyrene [PMID 20106945, 22228805, 22300585, 26238291, 27901495, 32234424]; bisphenol A [PMID 29389661, 31601247]; caffeine [PMID 35688186]; cisplatin [PMID 27392435]; cyclosporin A [PMID 20106945, 21632981, 25562108, 27989131]; dorsomorphin [PMID 27188386]; hydrogen peroxide [PMID 20044591].
PROX1 is affected by leflunomide [PMID 28988120]; methylmercury chloride [PMID 28001369]; ochratoxin A [PMID 19287073]; paracetamol [PMID 21420995, 29067470]; phenylmercury acetate [PMID 26272509, 27188386]; pirinixic acid [PMID 19710929]; quercetin [PMID 21632981]; sodium arsenite [PMID 29301061]; testosterone enanthate [PMID 17440010]; trichostatin A [PMID 24935251]; triclosan [PMID 29596926, 30510588]; urethane [PMID 28818685]; valproic acid [PMID 15901671, 24383497, 26272509, 27188386, 28001369, 29154799]; vorinostat [PMID 26272509, 27188386].
PROX1 is in a complex with AHR; ESR1.